Left side:
- (6Z,9Z,12Z,15Z,18Z)-tetracosapentaenoyl-CoA [(6Z,9Z,12Z,15Z,18Z)-tetracosapentaenoyl-CoA(4−)]: CHEBI:74084; formula C45H68N7O17P3S, charge -4; SMILES CCCCC/C=C\C/C=C\C/C=C\C/C=C\C/C=C\CCCCC(=O)SCCNC(=O)CCNC(=O)[C@H](O)C(C)(C)COP(=O)([O-])OP(=O)([O-])OC[C@H]1O[C@@H](n2cnc3c(N)ncnc32)[C@H](O)[C@@H]1OP(=O)([O-])[O-]
- O2 [dioxygen]: CHEBI:15379; formula O2, charge 0; SMILES O=O
Right side:
- (2E,6Z,9Z,12Z,15Z,18Z)-tetracosahexaenoyl-CoA [(2E,6Z,9Z,12Z,15Z,18Z)-tetracosahexaenoyl-CoA(4−)]: CHEBI:76364; formula C45H66N7O17P3S, charge -4; SMILES CCCCC/C=C\C/C=C\C/C=C\C/C=C\C/C=C\CC/C=C/C(=O)SCCNC(=O)CCNC(=O)[C@H](O)C(C)(C)COP(=O)([O-])OP(=O)([O-])OC[C@H]1O[C@@H](n2cnc3c(N)ncnc32)[C@H](O)[C@@H]1OP(=O)([O-])[O-]
- H2O2 [hydrogen peroxide]: CHEBI:16240; formula H2O2, charge 0; SMILES OO
Reaction SMILES (left to right): CCCCC/C=C\C/C=C\C/C=C\C/C=C\C/C=C\CCCCC(=O)SCCNC(=O)CCNC(=O)[C@H](O)C(C)(C)COP(=O)([O-])OP(=O)([O-])OC[C@H]1O[C@@H](N2C=NC3=C2N=CN=C3N)[C@H](O)[C@@H]1OP(=O)([O-])[O-].O=O>>CCCCC/C=C\C/C=C\C/C=C\C/C=C\C/C=C\CC/C=C/C(=O)SCCNC(=O)CCNC(=O)[C@H](O)C(C)(C)COP(=O)([O-])OP(=O)([O-])OC[C@H]1O[C@@H](N2C=NC3=C2N=CN=C3N)[C@H](O)[C@@H]1OP(=O)([O-])[O-].[H]OO[H]
Status: approved, chemically balanced.

Enzymes curated in Swiss-Prot (7 proteins, 7 organisms):
- Bos taurus (Bovine): ACOX1, Peroxisomal acyl-coenzyme A oxidase 1 (Q3SZP5; physiological direction left-to-right; by similarity)
- Cavia porcellus (Guinea pig): ACOX1, Peroxisomal acyl-coenzyme A oxidase 1 (Q9Z1N0; physiological direction left-to-right; by similarity)
- Homo sapiens (Human): ACOX1, Peroxisomal acyl-coenzyme A oxidase 1 (Q15067; physiological direction left-to-right; curator inference; PMID:11734571, PMID:17458872, PMID:33234382)
- Mus musculus (Mouse): Acox1, Peroxisomal acyl-coenzyme A oxidase 1 (Q9R0H0; physiological direction left-to-right; by similarity)
- Phascolarctos cinereus (Koala): ACOX1, Peroxisomal acyl-coenzyme A oxidase 1 (Q8HYL8; physiological direction left-to-right; by similarity)
- Pongo abelii (Sumatran orangutan) (Pongo pygmaeus abelii): ACOX1, Peroxisomal acyl-coenzyme A oxidase 1 (Q5RC19; physiological direction left-to-right; by similarity)
- Rattus norvegicus (Rat): Acox1, Peroxisomal acyl-coenzyme A oxidase 1 (P07872; physiological direction left-to-right; by similarity)

Literature: PMID:10903473

These participants make up RHEA:39135: (6Z,9Z,12Z,15Z,18Z)-tetracosapentaenoyl-CoA + O2 = (2E,6Z,9Z,12Z,15Z,18Z)-tetracosahexaenoyl-CoA + H2O2
Gene Ontology function: GO:0044535 very-long-chain fatty acyl-CoA oxidase activity
Specific form of: a very-long-chain 2,3-saturated fatty acyl-CoA + O2 = a very-long-chain (2E)-enoyl-CoA + H2O2 (RHEA:78847)
